Relations of Homo sapiens IRAK2 in INOH, through Pathway Commons
Pathway Commons derived these pairs by rule from the database's reactions. Any PMIDs belong to those reactions, and may not test the pair. Where INOH names a whole class, such as kinases, every member is listed, tested or not.

IRAK2 changes the state of AKT1 [PMID 13678960, 15996891, 16303314]; AKT2 [PMID 13678960, 15996891, 16303314]; AKT3 [PMID 13678960, 15996891, 16303314].
IRAK2 controls phosphorylation of AKT1 [PMID 15996891, 16303314]; AKT2 [PMID 15996891, 16303314]; AKT3 [PMID 15996891, 16303314].